Pathway figure: The complex network of protein–protein interactions of Ape1
Paper: Going Ape as an Approach to Cancer Therapeutics. Aditi Bapat, et al. Antioxid Redox Signal. 2009 Mar;11(3):651-667. PMC2787666, F2
Text mining of the figure suggests these Homo sapiens genes: PMS1, PNKP, CASP9, VEGFA, CHEK1, FANCE

Caption: The complex network of protein–protein interactions of Ape1. Ape1 is a multifunctional protein with a role in DNA repair to maintain genomic integrity and a function in cellular redox signaling to activate key transcription factors, leading to changes in expression of genes involved in crucial cellular processes. In addition to these functions, Ape1 interacts with several different proteins from the BER pathway and other DNA repair and signaling pathways to create a complex mesh of direct and indirect interactions. This matrix is a graphical representation of the molecular relationships between genes or gene products (proteins or complexes). Each gene or protein is represented as a node and the lines (edges) joining them represent the biological relationships between them. At least one reference from the literature, from a textbook, or from canonical information stored in the Ingenuity knowledge base corroborates each edge. Orthologs of a gene (human, mouse, and rat) are represented as a single node in the network but are stored as separate objects in the Ingenuity knowledge base. The various shapes of the nodes represent the functional class of that gene product. The nature of an edge is descriptive of the nature of the relationship between the nodes (e.g., solid line indicates a direct relationship, dashed line indicates an indirect relationship, etc). This interaction network was generated through the use of Ingenuity Pathways Analysis (Ingenuity Systems®, www.ingenuity.com). (For interpretation of the references to color in this figure legend, the reader is referred to the web version of this article at www.liebertonline.com/ars).
